Complex: SARS-CoV polymerase complex
Organism: Severe acute respiratory syndrome-related coronavirus
Complex Portal accession: CPX-5717
Assembly: Heterotetramer

RNA-directed 5'-3' RNA polymerase of the SARS-CoV coronavirus which consists of the main polymerase protein NSP12 and a stoichiometric variant of the primase complex (CPX-5710). Extends partially double-stranded RNA templates and is probably also required for transcription initiation, though the mechanism for this has yet to be determined. Complex formation enhances dsRNA binding of the individual protomers.

Properties: Primase complex without polymerase has a different stoichiometry (8:8). NSP12 possesses conserved motifs involved in template binding, NTP binding, and polymerization that assume a structure resembling a cupped “right hand”. The NSP7-NSP8 heterodimer binds to the index finger loop and may facilitates the interaction of NSP12 with additional components of the RNA synthesis machinery. The second NSP8 molecule binds close to the RNA template-binding channel.

Gene Ontology: RNA-directed 5'-3' RNA polymerase activity (GO:0003968); double-stranded RNA binding (GO:0003725); viral RNA genome replication (GO:0039694); viral RNA-directed RNA polymerase complex (GO:0031381)

Components:
1. rep processed chain (Replicase polyprotein 1ab, UniProt P0C6X7-PRO_0000037314), 1 copy
2. rep processed chain (Replicase polyprotein 1ab, UniProt P0C6X7-PRO_0000037315), 2 copies
3. rep processed chain (Replicase polyprotein 1ab, UniProt P0C6X7-PRO_0000037318), 1 copy

Disease: Severe acute respiratory syndrome (SARS) [EFO:0000694]: A viral respiratory infection caused by the SARS coronavirus. It is transmitted through close person-to-person contact. It is manifested with high fever, headache, dry cough and myalgias. It may progress to pneumonia and cause death.
EC: 2.7.7.48
Reactome: R-COV-9680807
PDB structures: 6nur, 6nus, 2ahm
EMDB maps: EMD-0520, EMD-0521
Evidence: physical interaction evidence used in manual assertion (ECO:0000353); intact:EBI-25504238
References: PMID 16228002, PMID 31138817, PMID 18255185, PMID 19875418